5F-ADB cannabinoid
Homo sapiens, Comparative Toxicogenomics Database, MeSH C000616976

5F-ADB cannabinoid results in increased activity of protein:
- CNR1, CNR2 (PMID 27421060)

5F-ADB cannabinoid metabolite results in decreased expression of protein:
- CNR1 (PMID 35201352)

5F-ADB cannabinoid results in decreased expression of protein:
- CNR1 (PMID 35201352)

Interactions in context:
- 5F-ADB cannabinoid binds to and results in increased activity of CNR1 protein (PMID 29963207)
- Pertussis Toxin inhibits the reaction [5F-ADB cannabinoid results in increased activity of CNR1 protein] (PMID 27421060)
- 5F-ADB cannabinoid binds to and results in increased activity of CNR2 protein (PMID 29963207)
- Pertussis Toxin inhibits the reaction [5F-ADB cannabinoid results in increased activity of CNR2 protein] (PMID 27421060)

Effects on cell and tissue processes:
- [5F-ADB cannabinoid results in increased activity of CNR1 protein] which results in increased membrane hyperpolarization, in Neurons, Cell Line, Tumor (PMID 27421060)
- [5F-ADB cannabinoid results in increased activity of CNR2 protein] which results in increased membrane hyperpolarization, in Neurons, Cell Line, Tumor (PMID 27421060)
- Pertussis Toxin inhibits the reaction [[5F-ADB cannabinoid results in increased activity of CNR1 protein] which results in increased membrane hyperpolarization], in Neurons, Cell Line, Tumor (PMID 27421060)
- Pertussis Toxin inhibits the reaction [[5F-ADB cannabinoid results in increased activity of CNR2 protein] which results in increased membrane hyperpolarization], in Neurons, Cell Line, Tumor (PMID 27421060)
